Complex: RAD17-RFC complex
Species: Homo sapiens
Database: CORUM
Description: RFCp38 is necessary for the association of RAD17 with the core complex RFCp36-p37-p40 to form the RAD17-RFC complex. The ATPase activity of RAD17-RFC complex is stimulated by DNA.
Functions: cell cycle checkpoint signaling; DNA binding; ATP binding; nucleus; DNA damage response
Cell line: HeLa cells
Purification: affinity chromatography technology; anti bait coimmunoprecipitation
Reference: PMID 11572977

Subunits (5):
- RFC2 (replication factor C subunit 2): Replication factor C subunit 2
- RAD17 (RAD17 checkpoint clamp loader component): Cell cycle checkpoint protein RAD17
- RFC5 (replication factor C subunit 5): Replication factor C subunit 5
- RFC3 (replication factor C subunit 3): Replication factor C subunit 3
- RFC4 (replication factor C subunit 4): Replication factor C subunit 4
